A human disease entry

Genes:
MYRF (myelin regulatory factor)

This disease is Mild encephalopathy with reversible myelin vacuolization.
KEGG disease H02489
Category: Nervous system disease

Mild encephalopathy with reversible myelin vacuolization (MMERV) is a familial disorder with clinical finding of mild encephalitis/encephalopathy with a reversible splenial lesion (MERS). Mutations in MYRF have been identified in patients. MYRF is a critical transcriptional regulator required for CNS myelination.

Classification:
Human diseases in ICD-11 classification > 08 Diseases of the nervous system > 8E7Y  Other specified diseases of the nervous system

Cross-references:
ICD-11: 8E7Y
OMIM: 618113

References:
Koenning M et al. Myelin gene regulatory factor is required for maintenance of myelin and mature oligodendrocyte identity in the adult CNS. J Neurosci 32:12528-42 (2012) doi:10.1523/JNEUROSCI.1069-12.2012
Imamura T et al. Sisters with clinically mild encephalopathy with a reversible splenial lesion (MERS)-like features; Familial MERS? J Neurol Sci 290:153-6 (2010) doi:10.1016/j.jns.2009.12.004
